(S)-Dihydro-orotic acid + H2O = N-Carbamoyl-L-aspartic acid ( Pyrimidine Nucleotides and Nucleosides metabolism )

Organism: Homo sapiens
Source: INOH (Pathway Commons 12) MI0031320

Steps:

(1) Hydrolysis
Equation: N-Carbamoyl-L-aspartic acid <=> (S)-Dihydro-orotic acid + H2O
Compartment: cell
Catalysed by: CAD
Follows, from another pathway: (S)-Dihydro-orotic acid + O2 = Orotic acid + H2O2 ( Pyrimidine Nucleotides and Nucleosides metabolism )

Genes (1): CAD